NFKB1-RELA complex
Homo sapiens, CORUM

Measles virus V protein interacts with the p65 (RelA) subunit of the NF(kappa)B p50-p65 complex to suppress NF-kappaB activity (PMID:21270162).

Synonyms: NF(kappa)B p50-p65 complex
Functions: positive regulation of cytokine production; inflammatory response; modulation by virus of host process; NF-kappaB p50/p65 complex; innate immune response; positive regulation of DNA-templated transcription; defense response to virus
Cell line: in vitro
Purification: two hybrid
Reference: PMID 9556555

Subunits (2):
- NFKB1 (nuclear factor kappa B subunit 1): Nuclear factor NF-kappa-B p105 subunit
- RELA (RELA proto-oncogene, NF-kB subunit): Transcription factor p65
